# Ridogrel (USAN/INN)
KEGG drug D05727

## Properties
* Formula: C18H17F3N2O3
* Exact mass: 366.1191
* Mol weight: 366.33

## Efficacy
* Antithrombotic, Thromboxane A2 (TXA2) receptor antagonist, Thromboxane synthetase inhibitor

## Targets
* TBXA2R
* TBXAS1 (CYP5A1)

## Pathways of the targets
* Arachidonic acid metabolism (hsa00590)
* Calcium signaling pathway (hsa04020)
* Neuroactive ligand-receptor interaction (hsa04080)
* Platelet activation (hsa04611)

## Class
* Blood modifier agent
* DG01950  Antithrombotic agent
* DG01712  Antiplatelet agent
* DG01516  Thromboxane A2 synthase inhibitor
* Anti-allergic agent
* DG01517  Thromboxane A2 receptor antagonist

## Classification
* Drug groups > Blood modifier agent > DG01950  Antithrombotic agent > DG01712  Antiplatelet agent > DG01516  Thromboxane A2 synthase inhibitor
* Drug groups > Anti-allergic agent > DG01517  Thromboxane A2 receptor antagonist
* Target-based classification of drugs > G Protein-coupled receptors > Rhodopsin family > Thromboxane > TBXA2R
* Target-based classification of drugs > Enzymes > Isomerases (EC5) > Thromboxane-A synthase > TBXAS1 (CYP5A1)

## Cross-references
* CAS: 110140-89-1
* PubChem: 47207388
* LigandBox: D05727
* J-GLOBAL: J388.277B
